Curated chemical-gene interactions, Comparative Toxicogenomics Database
Organism: Rattus norvegicus

The compound results in decreased expression of mRNA:
- Mir10b, Mir125a, Mir136, Mir137, Mir142, Mir15a, Mir181c, Mir183, Mir186, Mir193a, Mir200b, Mir202, Mir203, Mir204, Mir208a, Mir20b, Mir214, Mir22, Mir27b, Mir28, Mir29c, Mir323, Mir326, Mir337, Mir339, Mir34c, Mir350, Mir352, Mir369, Mir374b, Mir375, Mir376b, Mir378, Mir421, Mir434, Mir466d, Mir487b, Mir532, Mir542, Mir582, Mir708, Mirlet7c-1, Mirlet7e (PMID 22050707)

The compound results in decreased expression of protein:
- Hif1a, Vegfa (PMID 22050707)

The compound affects the expression of mRNA:
- Mir20b, Mir21 (PMID 22050707)

The compound results in increased expression of mRNA:
- Mir20b (PMID 22050707)

Interactions in context:
- [Resveratrol co-treated with the compound] results in decreased expression of HIF1A protein (PMID 22050707)
- the compound promotes the reaction [Resveratrol results in decreased expression of MIR10B mRNA] (PMID 22050707)
- Resveratrol promotes the reaction [the compound results in decreased expression of MIR10B mRNA] (PMID 22050707)
- the compound promotes the reaction [Resveratrol results in decreased expression of MIR125A mRNA] (PMID 22050707)
- Resveratrol promotes the reaction [the compound results in decreased expression of MIR125A mRNA] (PMID 22050707)
- the compound promotes the reaction [Resveratrol results in decreased expression of MIR136 mRNA] (PMID 22050707)
- Resveratrol promotes the reaction [the compound results in decreased expression of MIR136 mRNA] (PMID 22050707)
- the compound promotes the reaction [Resveratrol results in decreased expression of MIR137 mRNA] (PMID 22050707)
- Resveratrol promotes the reaction [the compound results in decreased expression of MIR137 mRNA] (PMID 22050707)
- the compound promotes the reaction [Resveratrol results in decreased expression of MIR142 mRNA] (PMID 22050707)
- Resveratrol promotes the reaction [the compound results in decreased expression of MIR142 mRNA] (PMID 22050707)
- the compound promotes the reaction [Resveratrol results in decreased expression of MIR15A mRNA] (PMID 22050707)
- Resveratrol promotes the reaction [the compound results in decreased expression of MIR15A mRNA] (PMID 22050707)
- the compound promotes the reaction [Resveratrol results in decreased expression of MIR181C mRNA] (PMID 22050707)
- Resveratrol promotes the reaction [the compound results in decreased expression of MIR181C mRNA] (PMID 22050707)
- the compound promotes the reaction [Resveratrol results in decreased expression of MIR183 mRNA] (PMID 22050707)
- Resveratrol promotes the reaction [the compound results in decreased expression of MIR183 mRNA] (PMID 22050707)
- the compound promotes the reaction [Resveratrol results in decreased expression of MIR186 mRNA] (PMID 22050707)
- Resveratrol promotes the reaction [the compound results in decreased expression of MIR186 mRNA] (PMID 22050707)
- the compound promotes the reaction [Resveratrol results in decreased expression of MIR193A mRNA] (PMID 22050707)
- Resveratrol promotes the reaction [the compound results in decreased expression of MIR193A mRNA] (PMID 22050707)
- the compound promotes the reaction [Resveratrol results in decreased expression of MIR200B mRNA] (PMID 22050707)
- Resveratrol promotes the reaction [the compound results in decreased expression of MIR200B mRNA] (PMID 22050707)
- the compound promotes the reaction [Resveratrol results in decreased expression of MIR202 mRNA] (PMID 22050707)
- Resveratrol promotes the reaction [the compound results in decreased expression of MIR202 mRNA] (PMID 22050707)
- the compound promotes the reaction [Resveratrol results in decreased expression of MIR203 mRNA] (PMID 22050707)
- Resveratrol promotes the reaction [the compound results in decreased expression of MIR203 mRNA] (PMID 22050707)
- the compound promotes the reaction [Resveratrol results in decreased expression of MIR204 mRNA] (PMID 22050707)
- Resveratrol promotes the reaction [the compound results in decreased expression of MIR204 mRNA] (PMID 22050707)
- the compound promotes the reaction [Resveratrol results in decreased expression of MIR208A mRNA] (PMID 22050707)
- Resveratrol promotes the reaction [the compound results in decreased expression of MIR208A mRNA] (PMID 22050707)
- the compound promotes the reaction [Resveratrol results in decreased expression of MIR20B mRNA] (PMID 22050707)
- [Resveratrol co-treated with the compound] results in increased expression of MIR20B mRNA (PMID 22050707)
- Resveratrol promotes the reaction [the compound results in decreased expression of MIR20B mRNA] (PMID 22050707)
- the compound promotes the reaction [Resveratrol results in decreased expression of MIR214 mRNA] (PMID 22050707)
- Resveratrol promotes the reaction [the compound results in decreased expression of MIR214 mRNA] (PMID 22050707)
- the compound promotes the reaction [Resveratrol results in decreased expression of MIR22 mRNA] (PMID 22050707)
- Resveratrol promotes the reaction [the compound results in decreased expression of MIR22 mRNA] (PMID 22050707)
- the compound promotes the reaction [Resveratrol results in decreased expression of MIR27B mRNA] (PMID 22050707)
- Resveratrol promotes the reaction [the compound results in decreased expression of MIR27B mRNA] (PMID 22050707)
- the compound promotes the reaction [Resveratrol results in decreased expression of MIR28 mRNA] (PMID 22050707)
- Resveratrol promotes the reaction [the compound results in decreased expression of MIR28 mRNA] (PMID 22050707)
- the compound promotes the reaction [Resveratrol results in decreased expression of MIR29C mRNA] (PMID 22050707)
- Resveratrol promotes the reaction [the compound results in decreased expression of MIR29C mRNA] (PMID 22050707)
- the compound promotes the reaction [Resveratrol results in decreased expression of MIR323 mRNA] (PMID 22050707)
- Resveratrol promotes the reaction [the compound results in decreased expression of MIR323 mRNA] (PMID 22050707)
- the compound promotes the reaction [Resveratrol results in decreased expression of MIR326 mRNA] (PMID 22050707)
- Resveratrol promotes the reaction [the compound results in decreased expression of MIR326 mRNA] (PMID 22050707)
- the compound promotes the reaction [Resveratrol results in decreased expression of MIR337 mRNA] (PMID 22050707)
- Resveratrol promotes the reaction [the compound results in decreased expression of MIR337 mRNA] (PMID 22050707)
- the compound promotes the reaction [Resveratrol results in decreased expression of MIR339 mRNA] (PMID 22050707)
- Resveratrol promotes the reaction [the compound results in decreased expression of MIR339 mRNA] (PMID 22050707)
- the compound promotes the reaction [Resveratrol results in decreased expression of MIR34C mRNA] (PMID 22050707)
- Resveratrol promotes the reaction [the compound results in decreased expression of MIR34C mRNA] (PMID 22050707)
- the compound inhibits the reaction [Resveratrol results in decreased expression of MIR350 mRNA] (PMID 22050707)
- Resveratrol promotes the reaction [the compound results in decreased expression of MIR350 mRNA] (PMID 22050707)
- the compound promotes the reaction [Resveratrol results in decreased expression of MIR352 mRNA] (PMID 22050707)
- Resveratrol promotes the reaction [the compound results in decreased expression of MIR352 mRNA] (PMID 22050707)
- the compound promotes the reaction [Resveratrol results in decreased expression of MIR369 mRNA] (PMID 22050707)
- Resveratrol promotes the reaction [the compound results in decreased expression of MIR369 mRNA] (PMID 22050707)
- the compound promotes the reaction [Resveratrol results in decreased expression of MIR374B mRNA] (PMID 22050707)
- Resveratrol promotes the reaction [the compound results in decreased expression of MIR374B mRNA] (PMID 22050707)
- the compound promotes the reaction [Resveratrol results in decreased expression of MIR375 mRNA] (PMID 22050707)
- Resveratrol promotes the reaction [the compound results in decreased expression of MIR375 mRNA] (PMID 22050707)
- the compound promotes the reaction [Resveratrol results in decreased expression of MIR376B mRNA] (PMID 22050707)
- Resveratrol promotes the reaction [the compound results in decreased expression of MIR376B mRNA] (PMID 22050707)
- the compound promotes the reaction [Resveratrol results in decreased expression of MIR378A mRNA] (PMID 22050707)
- Resveratrol promotes the reaction [the compound results in decreased expression of MIR378A mRNA] (PMID 22050707)
- the compound promotes the reaction [Resveratrol results in decreased expression of MIR421 mRNA] (PMID 22050707)
- Resveratrol promotes the reaction [the compound results in decreased expression of MIR421 mRNA] (PMID 22050707)
- the compound promotes the reaction [Resveratrol results in decreased expression of MIR434 mRNA] (PMID 22050707)
- Resveratrol promotes the reaction [the compound results in decreased expression of MIR434 mRNA] (PMID 22050707)
- the compound promotes the reaction [Resveratrol results in decreased expression of MIR466D mRNA] (PMID 22050707)
- Resveratrol promotes the reaction [the compound results in decreased expression of MIR466D mRNA] (PMID 22050707)
- the compound promotes the reaction [Resveratrol results in decreased expression of MIR487B mRNA] (PMID 22050707)
- Resveratrol promotes the reaction [the compound results in decreased expression of MIR487B mRNA] (PMID 22050707)
- the compound promotes the reaction [Resveratrol results in decreased expression of MIR532 mRNA] (PMID 22050707)
- Resveratrol promotes the reaction [the compound results in decreased expression of MIR532 mRNA] (PMID 22050707)
- [the compound co-treated with Resveratrol] results in decreased expression of MIR542 mRNA (PMID 22050707)
- the compound promotes the reaction [Resveratrol results in decreased expression of MIR542 mRNA] (PMID 22050707)
- Resveratrol promotes the reaction [the compound results in decreased expression of MIR542 mRNA] (PMID 22050707)
- the compound promotes the reaction [Resveratrol results in decreased expression of MIR582 mRNA] (PMID 22050707)
- Resveratrol promotes the reaction [the compound results in decreased expression of MIR582 mRNA] (PMID 22050707)
- the compound promotes the reaction [Resveratrol results in decreased expression of MIR708 mRNA] (PMID 22050707)
- Resveratrol promotes the reaction [the compound results in decreased expression of MIR708 mRNA] (PMID 22050707)
- the compound promotes the reaction [Resveratrol results in decreased expression of MIRLET7C-1 mRNA] (PMID 22050707)
- Resveratrol promotes the reaction [the compound results in decreased expression of MIRLET7C-1 mRNA] (PMID 22050707)
- the compound inhibits the reaction [Resveratrol results in decreased expression of MIRLET7E mRNA] (PMID 22050707)
- Resveratrol inhibits the reaction [the compound results in decreased expression of MIRLET7E mRNA] (PMID 22050707)
- [Resveratrol co-treated with the compound] results in decreased expression of VEGFA protein (PMID 22050707)

Effects on cell and tissue processes:
- the compound inhibits the reaction [Hydrogen Peroxide results in increased apoptotic process], in Astrocytes, Cells, Cultured (PMID 16442562)
- the compound results in increased autophagy, in Liver, Hepatocytes, Cell Line, Tumor (PMID 20307493)

Compound: plastochromanol 8 (MeSH C013649)
